MNXR204265: reaction in the MetaNetX namespace

Reaction: hexadecanoyl-CoA = R total Coenzyme A
Not balanced or not checked.

The same reaction in each source database:
- VMH ARTPLM1: R total Coenzyme A => Palmitoyl-CoA (n-C16:0CoA)
- VMH ARTPLM1m: R total Coenzyme A => Palmitoyl-CoA (n-C16:0CoA)
